RHEA:80939: beta-colubrine 11-hydroxylase

Enzyme classification: EC 1.14.14.190, beta-colubrine 11-hydroxylase
Equation: beta-colubrine + reduced [NADPH--hemoprotein reductase] + O2 = 11-demethylbrucine + oxidized [NADPH--hemoprotein reductase] + H2O + H(+)
Left side:
- beta-colubrine [β-colubrine(1+)]: CHEBI:231755; formula C22H25N2O3, charge 1; SMILES COc1ccc2c(c1)[C@@]13CC[NH+]4CC5=CCO[C@H]6CC(=O)N2[C@H]1[C@H]6[C@H]5C[C@H]43
- reduced [NADPH--hemoprotein reductase]: GENERIC:11964; reactive part FMNH2 (CHEBI:57618)
- O2 [dioxygen]: CHEBI:15379; formula O2, charge 0; SMILES O=O
Right side:
- 11-demethylbrucine [11-demethylbrucine(1+)]: CHEBI:231756; formula C22H25N2O4, charge 1; SMILES COc1cc2c(cc1O)N1C(=O)C[C@@H]3OCC=C4C[NH+]5CC[C@@]26[C@@H]1[C@H]3[C@H]4C[C@H]56
- oxidized [NADPH--hemoprotein reductase]: GENERIC:11965; reactive part FMN (CHEBI:58210)
- H2O [water]: CHEBI:15377; formula H2O, charge 0; SMILES O
- H(+) [hydron]: CHEBI:15378; formula H, charge 1; SMILES [H+]
Reaction SMILES (left to right): COC1=CC=C2C(=C1)[C@@]13CC[NH+]4CC5=CCO[C@H]6CC(=O)N2[C@H]1[C@H]6[C@H]5C[C@H]43.CC1=C(C)C=C2C(=C1)NC1=C(NC(=O)NC1=O)N2C[C@H](O)[C@H](O)[C@H](O)COP(=O)([O-])[O-].O=O>>COC1=C(O)C=C2C(=C1)[C@@]13CC[NH+]4CC5=CCO[C@H]6CC(=O)N2[C@H]1[C@H]6[C@H]5C[C@H]43.CC1=C(C)C=C2C(=C1)/N=C1/C(=O)[N-]C(=O)N=C1N2C[C@H](O)[C@H](O)[C@H](O)COP(=O)([O-])[O-].[H]O[H].[H+]
Status: approved, chemically balanced.
Cross-references: MetaCyc RXN-24562; KEGG R13340

Enzymes curated in Swiss-Prot (1 proteins, 1 organisms):
- Strychnos nux-vomica (Poison nut) (Strychnine tree): 11H, Strychnine-11-hydroxylase (P0DO87; physiological direction left-to-right; experimental; PMID:35794473)

Literature: PMID:35794473
